Caption: Functional difference between AR-FL and AR-V7 in CRPC. An illustration showing differential pathways regulated by AR-FL and AR-V7: AR-FL predominantly targets proliferation pathways, while lipid metabolism is co-regulated by both AR-FL and AR-V7. In contrast, AR-V7 uniquely drives epithelial-mesenchymal transition -related gene expression. AR, androgen receptor; AR-FL, AR-full length; AR-V7, AR splice variant 7; CRPC, castration-resistant prostate cancer
Paper: Alterations in AR-FOXA1 signaling in prostate cancer progression and therapeutic resistance. Shuai Gao, et al. J Natl Cancer Cent. 2026 Feb;6(1). PMC12925880, F3
Pathway figure: Functional difference between AR-FL and AR-V7 in CRPC
